Candidate Homo sapiens genes, from OCR of the figure and alias matching: REL, TRAF2, TRAF3

Caption: Newly synthesized IKK and NIK proteins (labeled as nIKK and nNIK, respectively) are rapidly captured by the Hsp90 chaperone complex (for simplicity, the three IKK subunits, IKKα, IKKβ and IKKγ, are just indicated as IKK). Two possible roles of this association are: promote the maturation and/or maintain the correct conformation of the IKK and NIK proteins. When Hsp90 function is absence (e.g. inhibition by geldanamycin, GA), the nascent IKK and NIK proteins cannot maturated and/or the mature proteins (labeled as mIKK and mNIK) cannot maintain the correct conformation, resulting in degradation via the autophagy pathway. In response to the classical NF-κB stimuli, IKK is activated, therefore leading to IκB proteasomal degradation and NF-κB activation. Hsp90 seems also involved in the formation of a large IKK signalsome required for IKK activation, although it is not required for the association among the three IKK subunits themselves. Unlike the mature IKK proteins that are relatively stable, the mature NIK proteins are quickly degraded by the proteasome. This proteasomal degradation is mediated by TRAF3 and possibly also by other proteins such as TRAF2. The non-canonical NF-κB stimuli somehow lead to TRAF3 degradation and/or dissociation from NIK, thereby protecting them from the proteasomal degradation. The NIK proteins freed from TRAF3 then have a chance to activate and recruit the mature IKKα into p100 for its processing and subsequent NF-κB activation. Although it always binds to NIK, Hsp90 is not required for the formation of the NIK/IKKα/p100 complex. However, it remains to be investigated whether Hsp90 is involved in the NIK regulation by TRAF3 or by the upstream NF-κB stimuli. Of note, IKK and NIK proteins escaped from GA-mediated autophagic degradation by autophagy inhibition remain their abilities, at least partially, in NF-κB activation. These results suggested that nascent IKK and NIK proteins may have some activity or they can become mature, possibly less efficiently, without Hsp90. So, the major role of Hsp90 might be to suppress autophagic degradation of IKK and NIK but not to help their folding.
Paper: Autophagy and NF-κB fight for fate. Gutian Xiao. Cytokine Growth Factor Rev. ;18(3-4):233-243. PMC2810660, F1
Pathway figure: Autophagy and NFKB fight for fate
